SynGO synapse annotation of Disc1
GO-CAM causal activity model. Organism: Mus musculus.
Rationale: [Fig.3: "Cortical interneurons from constitutive Dact1 mutant mice have fewer excitatory synapses on primary dendrites" Fig.4: "Reduction of excitatory synapses in Dact1 mutant cortical interneurons is cell-autonomous" - "In summary, we found significant reductions in the number of excitatory synapses on cultured cortical interneurons from IDact1-KO mutants, in which only interneurons have lost Dact1, while the number of inhibitory synapses on these dendrites showed a non-significant trend toward reduced numbers. " Fig.5: "Interneuron-specific Dact1 mutant mice (IDact1-KO) have fewer excitatory and inhibitory synapses along cortical interneuron dendrites" - "Interestingly, compared to results obtained in primary culture, in vivo there was a more pronounced and significant decrease (by ~23%) in the number of inhibitory synapses along dendrites of mutant interneurons compared to controls (co-localized inhibitory pre-synaptic (VGAT) and post-synaptic (Gephyrin) puncta: 3.62±0.30 per 10 um in IDact1-KO versus 4.69±0.43 in control, p=0.0471) (Figure 5F, G). For excitatory synapses, the results obtained in vivo were similar to in vitro: there were significant reductions (by ~28%) in the number of excitatory synapses along dendrites of mutant interneurons compared to controls (co-localized excitatory pre-synaptic (VGLUT1) and post-synaptic (PSD95) puncta: 4.62±0.64 per 10 um in IDact1-KO versus 6.42±0.52 in control, p=0.0368) (Figure 5F', G'). "] Fig.6: "Interneuron-specific expression of Dact1, Dvl1, or DISC1 rescues excitatory synapse numbers in IDact1-KO interneurons" - "The cytoplasmic Dvl1 protein is a direct binding partner of Dact1 [21], [34], is a core Wnt pathway component [48], and has been shown to regulate both presynaptic assembly and the postsynaptic formation of excitatory synapses [17], [20]. Similar to rescue with Dact1 itself, recombinant expression of Dvl1 in IDact1-KO interneurons fully rescued excitatory synapse numbers (PSD95 puncta: 5.11±0.57 per 10 um in IDact1-KO + IS-lentivirus (Dvl1), versus 2.85±0.24 in IDact1-KO + IS-lentivirus (empty), p<0.0001) (Figure 6B, C closed bar iii vs. i)." - "Provocatively, recombinant expression of mouse DISC1 in IDact1-KO interneurons partially rescued excitatory synapse numbers (PSD95 puncta: 4.04±0.42 per 10 um in IDact1-KO + IS-lentivirus (DISC1), versus 2.85±0.24 in IDact1-KO + IS-lentivirus (empty), p=0.0143) (Figure 6B, C closed bar v vs. i).". Experimental description: - "All mice were deeply anesthetized and decapitated ..." - ": mouse Dact1, Rac1-CA (G12V; University of Missouri-Rolla cDNA Resource Center), HA-tagged mouse Dvl1, or HA-tagged mouse DISC1."
Gene products: Disc1

Annotated activities:
1. activity of Disc1 [cell-based assay, confocal microscopy, over expression analysis: PMID 23826333]
   part of: regulation of postsynapse organization (occurs in glutamatergic synapse (part of cerebral cortex)) [PMID 23826333]